Curated chemical-gene interactions, Comparative Toxicogenomics Database
Organism: Homo sapiens

Interactions in context:
- CYP2C19 protein results in increased metabolism of the compound (PMID 23850985)
- [CYP2C19 protein results in increased metabolism of the compound] which results in increased chemical synthesis of Fluorescein (PMID 23850985)
- Tranylcypromine inhibits the reaction [[CYP2C19 protein results in increased metabolism of the compound] which results in increased chemical synthesis of Fluorescein] (PMID 23850985)
- CYP2C9 protein results in increased metabolism of the compound (PMID 23850985)
- [CYP2C9 protein results in increased metabolism of the compound] which results in increased chemical synthesis of Fluorescein (PMID 23850985)
- Sulfaphenazole inhibits the reaction [[CYP2C9 protein results in increased metabolism of the compound] which results in increased chemical synthesis of Fluorescein] (PMID 23850985)

Compound: dibenzylfluorescein (MeSH C558664)
